3'-methoxy-4'-nitroflavone
organism not stated, Comparative Toxicogenomics Database, MeSH C091768

3'-methoxy-4'-nitroflavone results in decreased activity of protein:
- AHR (PMID 23208499)

Interactions in context:
- 3'-methoxy-4'-nitroflavone binds to and results in decreased activity of AHR protein (PMID 11597580, 24013123)
